Regulon: PhnF regulon
Species: Serratia proteamaculans 568
Database: RegPrecise 3
Biological process: Phosphonate utilization
Regulator family: GntR/Others
Regulator locus tag: Spro_0522
Regulog: PhnF - Enterobacteriales
Regulator type: Transcription factor
Regulation mode: repressor
Size: 11 genes in 1 operons
Method: comparative genomics reconstruction; positions are relative to the first gene's start codon

Regulated operons:
- phnF-phnG-phnH-phnI-phnJ-phnK-phnL-phnM-phnN-phnO-phnP. Site: TTATCTAGACAT at 9 (score 5.2). Genes: phnF (Spro_0522): Transcriptional regulator for phosphonate utilization, GntR family; phnG (Spro_0521): Methylphosphonate degradation complex, carbon-phosphorus lyase subunit PhnG; phnH (Spro_0520): Methylphosphonate degradation complex, carbon-phosphorus lyase subunit PhnH; phnI (Spro_0519): Methylphosphonate degradation complex, carbon-phosphorus lyase subunit PhnI; phnJ (Spro_0518): Methylphosphonate degradation complex, carbon-phosphorus lyase subunit PhnJ; phnK (Spro_0517): Methylphosphonate degradation complex, carbon-phosphorus lyase subunit PhnK; phnL (Spro_0516): Methylphosphonate degradation complex, carbon-phosphorus lyase subunit PhnL; phnM (Spro_0515): Alpha-D-ribose-1-methylphosphonate-5-triphosphate hydrolase; phnN (Spro_0514): Ribose 1,5-bisphosphokinase activity (phosphoribosyl diphosphate forming); phnO (Spro_0513): Aminoalkylphosphonic acid N-acetyltransferase; phnP (Spro_0512): Phosphoribosyl 1,2-cyclic phosphodiesterase (EC 3.1.4.-).
